Arabinose 5-phosphate isomerase (kdsD, b3197, UniProt P45395)

Organism: Escherichia coli K-12 MG1655
EC: 5.3.1.13
General function: Involved in protein binding
Specific function: Catalyzes the interconversion of D-arabinose 5-phosphate and D-ribulose 5-phosphate

Pathways
Lipopolysaccharide biosynthesis (PW000831); lipopolysaccharide biosynthesis II (PW001905); lipopolysaccharide biosynthesis III (PW002059); Lipopolysaccharide biosynthesis (ec00540)

Metabolites
D-Arabinose 5-phosphate; D-Ribulose 5-phosphate

Gene Ontology
Function: binding; carbohydrate binding; catalytic activity; isomerase activity; sugar binding
Process: carbohydrate metabolic process; metabolic process; primary metabolic process

References
PMID 9278503, PMID 16738553, PMID 12805358